A compound

[Properties]
Formula: C6H12O2
Exact mass: 116.0837
Mol weight: 116.16

[Reactions]
this compound + NAD+ <=> 2-Hydroxycyclohexan-1-one + NADH + H+ (R03279, EC 1.1.1.174)

[Pathways]
Caprolactam degradation (map00930)
Microbial metabolism in diverse environments (map01120)

This compound is trans-1,2-Cyclohexanediol.
KEGG compound C03739
Also called: trans-Cyclohexane-1,2-diol

[Cross-references]
CAS: 1460-57-7
PubChem: 6502
ChEBI: 16931
PDB-CCD: 40O[PDBj]
J-GLOBAL: J237.203G
